MNXR131473: flavin-containing monooxygenase

Reaction: Ethylenethiourea S-oxide + NADP(+) + H2O = Ethylenethiourea + O2 + NADPH
Not balanced or not checked.
Compounds:
- Ethylenethiourea S-oxide (MNXM167725; sabiorkM:27949)
- NADP(+) (MNXM5; chebi:58349), C21H25N7O17P3, charge -3, SMILES NC(=O)C1=CC=C[N+]([C@@H]2O[C@H](COP(=O)([O-])OP(=O)([O-])OC[C@H]3O[C@@H](N4C=NC5=C4N=CN=C5N)[C@H](OP(=O)([O-])[O-])[C@@H]3O)[C@@H](O)[C@H]2O)=C1
- H2O (WATER; mnx:WATER), H2O, charge 0, SMILES [H]O[H]
- Ethylenethiourea (MNXM52822; chebi:34750), C3H6N2S, charge 0, SMILES S=C1NCCN1
- O2 (MNXM735438; chebi:15379), O2, charge 0, SMILES O=O
- NADPH (MNXM738702; chebi:57783), C21H26N7O17P3, charge -4, SMILES NC(=O)C1=CN([C@@H]2O[C@H](COP(=O)([O-])OP(=O)([O-])OC[C@H]3O[C@@H](N4C=NC5=C4N=CN=C5N)[C@H](OP(=O)([O-])[O-])[C@@H]3O)[C@@H](O)[C@H]2O)C=CC1
EC numbers: 1.14.13.8 (flavin-containing monooxygenase)

The same reaction in each source database:
- SABIO-RK 12727: H+ + NADPH + O2 + Ethylenethiourea = H2O + NADP+ + Ethylenethiourea S-oxide
